RHEA:18465: stizolobinate synthase

Enzyme classification: EC 1.13.11.30, stizolobinate synthase
Equation: L-dopa + O2 = 5-(L-alanin-3-yl)-2-hydroxy-cis,cis-muconate 6-semialdehyde + H(+)
Left side:
- L-dopa [L-dopa zwitterion]: CHEBI:57504; formula C9H11NO4, charge 0; SMILES [NH3+][C@@H](Cc1ccc(O)c(O)c1)C(=O)[O-]
- O2 [dioxygen]: CHEBI:15379; formula O2, charge 0; SMILES O=O
Right side:
- 5-(L-alanin-3-yl)-2-hydroxy-cis,cis-muconate 6-semialdehyde [5-(L-alanin-3-yl)-2-hydroxy-cis,cis-muconate 6-semialdehyde(1−)]: CHEBI:58227; formula C9H10NO6, charge -1; SMILES [NH3+][C@@H](C/C(C=O)=C/C=C(/O)C(=O)[O-])C(=O)[O-]
- H(+) [hydron]: CHEBI:15378; formula H, charge 1; SMILES [H+]
Reaction SMILES (left to right): [NH3+][C@@H](CC1=CC=C(O)C(O)=C1)C(=O)[O-].O=O>>[NH3+][C@@H](C/C(C=O)=C/C=C(/O)C(=O)[O-])C(=O)[O-].[H+]
Status: approved, chemically balanced.
Gene Ontology function: GO:0050298 stizolobinate synthase activity
Cross-references: MetaCyc STIZOLOBINATE-SYNTHASE-RXN; KEGG R02076

Enzymes curated in Swiss-Prot (1 proteins, 1 organisms):
- Streptomyces lincolnensis: lmbB1, L-dopa 2,3-dioxygenase (Q54354; physiological direction left-to-right; experimental; PMID:15355345, PMID:18817745, PMID:24365644, PMID:31710815)

Literature: PMID:624278, PMID:9285
